Organism: Streptococcus gallolyticus UCN34
Source: RegPrecise 3
Regulator type: RNA regulatory element
Size: 4 genes in 1 operons
Method: comparative genomics reconstruction; positions are relative to the first gene's start codon

Regulated operons:
- SP_0565-SGO_0637-SP_0567-valS. Element: AAAACATTCAGAGGT... at -211 (score 41.5). Genes: SP_0565 (GALLO_0525): Conserved protein/domain typically associated with flavoprotein oxygenases, DIM6/NTAB family, putative; SGO_0637 (GALLO_0526): Ribosomal-protein-serine acetyltransferase (EC 2.3.1.-); SP_0567 (GALLO_0527): Shikimate kinase; valS (GALLO_0528): Valyl-tRNA synthetase (EC 6.1.1.9).

Regulon: T-box(Val) regulon
Biological process: Amino acid metabolism
Effector: Val-tRNA
Regulator family: RF00230
Regulog: T-box(Val) - Streptococcaceae
